Candidate Homo sapiens genes, from OCR of the figure and alias matching: HIF1A, MAP3K7, IFNA4, CP, MAGT1, IRF4

Caption: Network displaying miRNA-predicted mRNA targets involved in regulating the ISGylation signaling pathway in the comparison of Nb/HSV-2 co-infected versus uninfected FGT tissues
Paper: Characterization of microRNA Expression Profiles of Murine Female Genital Tracts Following Nippostrongylus brasiliensis and Herpes Simplex Virus Type 2 Co-Infection. Roxanne Pillay, et al. Microorganisms. 2025 Aug;13(8). PMC12388830, F7
Pathway figure: Characterization of microRNA Expression Profiles of Murine Female Genital Tracts Following Nippostrongylus brasiliensis and Herpes Simplex Virus Type 2 Co-Infection
